superpathway of L-phenylalanine biosynthesis

Organism: Escherichia coli K-12 MG1655
Source: EcoCyc 27.1

Identifier: PWY-6628
Pathway class: Phenylalanine Biosynthesis
Sub-pathways: L-phenylalanine biosynthesis I; chorismate biosynthesis I
Linked pathways: D-erythrose 4-phosphate -> pentose phosphate pathway (non-oxidative branch) I; phosphoenolpyruvate -> glycolysis I (from glucose 6-phosphate)

Reactions in order:
[3-dehydroquinate biosynthesis I]
1. phosphoenolpyruvate + D-erythrose 4-phosphate + H2O => 3-deoxy-D-arabino-heptulosonate 7-phosphate + phosphate (EC 2.5.1.54; DAHPSYN-RXN)
   enzyme: 3-deoxy-7-phosphoheptulonate synthase, encoded by aroF (b2601); inhibited by 3-deoxy-D-arabino-heptulosonate 7-phosphate, L-tyrosine (competitive), phosphate (noncompetitive), phosphate; Km D-erythrose 4-phosphate 81.4 µM, phosphoenolpyruvate 9 µM, phosphoenolpyruvate 13 µM, D-erythrose 4-phosphate 96.5 µM, phosphoenolpyruvate 5.8 µM; kcat phosphoenolpyruvate 29.5 /s, phosphoenolpyruvate 32 /s, phosphoenolpyruvate 122 /s; evidence: experimental, PMID 6104668, 6146618, 9387
   enzyme: 3-deoxy-7-phosphoheptulonate synthase, encoded by aroH (b1704); activated by Fe2+; inhibited by L-tryptophan; Km D-erythrose 4-phosphate 76 µM; kcat phosphoenolpyruvate 20.6 /s; evidence: experimental, PMID 1677907, 4218228, 4939760, 2903857, 6167722, 1672127, 9398312
   enzyme: 3-deoxy-7-phosphoheptulonate synthase, encoded by aroG (b0754); cofactors: Fe2+; inhibited by 2-phospho-D-glycerate (competitive), L-dihydrophenylalanine, 3-methylphosphoenolpyruvate (competitive), 3-propylphosphoenolpyruvate (competitive), L-alanine, β-2-thienyl-D,L-Alanine, 2,3-diphospho-D-glycerate (competitive), L-phenylalanine (allosteric), L-phenylalanine, 2 (competitive); Km D-erythrose 4-phosphate 21 µM, D-erythrose 4-phosphate 86 µM, D-erythrose 4-phosphate 250 µM, D-erythrose 4-phosphate 900 µM, phosphoenolpyruvate 9 µM, phosphoenolpyruvate 35 µM, phosphoenolpyruvate 80 µM; kcat phosphoenolpyruvate 32 /s, phosphoenolpyruvate 62.3 /s, D-erythrose 4-phosphate 71 /s; evidence: experimental, PMID 6125934, 15837321, 12952, 26682, 27065204, 10988284, 9883883, 15378531. Note: The enzyme was initially isolated from the E. coli W mutant 83-24 [PMID 14850475, 13654249].  L-tryptophan and L-tyrosine also inhibit the enzymatic activity by ~20% at a concentration of 100 µM [PMID 27065204].
2. 3-deoxy-D-arabino-heptulosonate 7-phosphate => phosphate + 3-dehydroquinate (EC 4.2.3.4; 3-DEHYDROQUINATE-SYNTHASE-RXN)
   enzyme: 3-dehydroquinate synthase, encoded by aroB (b3389); cofactors: Zn2+, NAD+, Co2+; inhibited by a oxygen substituted quinate, DAHP-o-methyl glycoside, α-(2,6-anhydro-3-deoxy-D-arabino-heptulopyranosid)onate 7-phosphonate (competitive), α-(2,6-anhydro-3-deoxy-D-arabino-heptulopyranosid)onate 7-phosphate (competitive), β-(2,6-anhydro-3-deoxy-D-arabino-heptulopyranosid)onate 7-phosphate (competitive), NAD+, 3-deoxy-D-arabino-heptulosonate 7-phosphate (competitive); Km 3-deoxy-D-arabino-heptulosonate 7-phosphate 0.55 µM, 3-deoxy-D-arabino-heptulosonate 7-phosphate 0.6 µM, 3-deoxy-D-arabino-heptulosonate 7-phosphate 5.7 µM, 3-deoxy-D-arabino-heptulosonate 7-phosphate 33 µM; kcat 3-deoxy-D-arabino-heptulosonate 7-phosphate 16 /s, 3-deoxy-D-arabino-heptulosonate 7-phosphate 25000 /s; evidence: experimental, PMID 353051, 344312, 6386050, 793638, 3009224, 2514789
[chorismate biosynthesis from 3-dehydroquinate]
3. 3-dehydroquinate <=> H2O + 3-dehydroshikimate (EC 4.2.1.10; 3-DEHYDROQUINATE-DEHYDRATASE-RXN)
   enzyme: 3-dehydroquinate dehydratase, encoded by aroD (b1693); inhibited by 3-dehydroquinate, chloride (competitive), acetate (competitive), diethylpyrocarbonate, sodium tetrahydridoborate, succinate (competitive); Km 3-dehydroquinate 15 µM, 3-dehydroquinate 440 µM, 3-dehydroquinate 18 µM; evidence: experimental, PMID 3541912, 7021325, 2950851
4. H+ + NADPH + 3-dehydroshikimate => NADP+ + shikimate (EC 1.1.1.25; SHIKIMATE-5-DEHYDROGENASE-RXN)
   enzyme: shikimate dehydrogenase, encoded by aroE (b3281); inhibited by shikimate (mixed); Km shikimate 130 µM, NADP+ 58 µM, shikimate 102 µM, NADP+ 347 µM, 3-dehydroquinate 1200 µM, 3-dehydroshikimate 110 µM, NADP+ 56 µM, shikimate 65 µM; kcat shikimate 190 /s, NADP+ 186 /s, shikimate 8750 /s, shikimate 236.667 /s; evidence: experimental, PMID 3883995, 12637497, 21279669, 28633311. Note: The enzyme is often assayed in the reverse direction in vitro [PMID 3883995, 12637497]. It is also able to further dehydrogenate 3-dehydroshikimate to 3,5-dehydroshikimate, which spontaneously converts to gallic acid [PMID 21279669].  Partial purification of the enzyme from E. coli W was reported by [PMID 14367339].  Contrary to previous results, [PMID 28633311] showed a small amount of activity of the wild-type enzyme with NAD+.
5. shikimate + ATP => H+ + shikimate 3-phosphate + ADP (EC 2.7.1.71; SHIKIMATE-KINASE-RXN)
   enzyme: shikimate kinase, encoded by aroL (b0388); cofactors: Mg2+; Km ATP 160 µM, shikimate 200 µM; evidence: experimental, PMID 222728, 3001024, 3001025, 3026317, 3001029, 3037263
   enzyme: shikimate kinase, encoded by aroK (b3390); Km shikimate 400 µM, shikimate 5000 µM, shikimate 20000 µM; evidence: author statement, experimental, PMID 222728, 1309529, 3001029, 8682786, 22728194, 27558633, 3037263, 23526945. Note: In unpublished observations cited in [PMID 3001029], the Km for shikimate appeared to be >20 mM. With partially purified enzyme, the Km for shikimate was >5 mM [PMID 3037263].
6. shikimate 3-phosphate + phosphoenolpyruvate <=> 5-enolpyruvoyl-shikimate 3-phosphate + phosphate (EC 2.5.1.19; 2.5.1.19-RXN)
   enzyme: 3-phosphoshikimate 1-carboxyvinyltransferase, encoded by aroA (b0908); activated by phosphoenolpyruvate; inhibited by 5-enolpyruvoyl-shikimate 3-phosphate, pyridoxal 5'-phosphate, glyphosate (competitive), pyruvate, 3-bromopyruvate; Km phosphoenolpyruvate 60 µM, shikimate 3-phosphate 3.2 µM, shikimate 3-phosphate 18 µM, shikimate 3-phosphate 48 µM, shikimate 3-phosphate 110 µM, shikimate 3-phosphate 140 µM, phosphate 2500 µM, phosphate 4600 µM, phosphoenolpyruvate 21 µM, phosphoenolpyruvate 22.3 µM, phosphoenolpyruvate 25 µM, phosphoenolpyruvate 40 µM, phosphoenolpyruvate 45 µM, phosphoenolpyruvate 88 µM, phosphoenolpyruvate 100 µM, phosphoenolpyruvate 150 µM, phosphoenolpyruvate 160 µM, phosphoenolpyruvate 22500 µM, shikimate 3-phosphate 20 µM, shikimate 3-phosphate 135 µM, 5-enolpyruvoyl-shikimate 3-phosphate 11 µM, phosphate 2.5 µM, phosphoenolpyruvate 15 µM, shikimate 3-phosphate 3.5 µM; kcat shikimate 3-phosphate 56.6 /s, 5-enolpyruvoyl-shikimate 3-phosphate 1.2e-05 /s, phosphoenolpyruvate 4.5e-06 /s, phosphoenolpyruvate 4.9e-05 /s, phosphoenolpyruvate 8e-05 /s, phosphoenolpyruvate 14 /s, phosphoenolpyruvate 26.4 /s, phosphoenolpyruvate 32 /s, phosphoenolpyruvate 100 /s; evidence: experimental, PMID 6351837, 4942558, 3518706, 6229418, 3121621, 4289188
7. 5-enolpyruvoyl-shikimate 3-phosphate => phosphate + chorismate (EC 4.2.3.5; CHORISMATE-SYNTHASE-RXN)
   enzyme: chorismate synthase, encoded by aroC (b2329); cofactors: FMNH2; inhibited by (6R)-6-fluoro-5-enolpyruvoylshikimate 3-phosphate (competitive), (6S)-6-fluoro-5-enolpyruvoylshikimate 3-phosphate (competitive); Km 5-enolpyruvoyl-shikimate 3-phosphate 1.3 µM; evidence: experimental, PMID 8703965, 7978236, 10956653, 7559411, 2969724
[L-phenylalanine biosynthesis I]
8. chorismate => prephenate (EC 5.4.99.5; CHORISMATEMUT-RXN)
   enzyme: chorismate mutase, encoded by pheA (b2599); inhibited by (S)-2-hydroxyglutarate, 2,4,6-trinitrobenzene sulfonate, L-phenylalanine (allosteric), citrate (competitive), prephenate (competitive); Km chorismate 24 µM; evidence: experimental, PMID 7030214. Note: In this enzyme reaction, chorismate undergoes a Claisen rearrangement to form prephenate (in [PMID 15820980]).
   enzyme: chorismate mutase, encoded by tyrA (b2600); inhibited by prephenate, L-tyrosine; Km chorismate 92 µM; evidence: experimental, PMID 7044424. Note: An alternate Km value of 140 µM has been reported for chorismate [PMID 6809460].  The Km for chorismate has been reported to shift to 40 µM in the presence of NAD+ [PMID 6338013].  Tyrosine cooperatively inhibits chorismate mutase activity in the presence of NAD+, although it never surpasses 50% inhibition of the reaction. NAD+ and tyrosine both dramatically increase the affinity of the enzyme for each other [PMID 6338013]. Contrasting research has shown that tyrosine is only a marginal inhibitor of chorismate mutase activity [PMID 16269762].
9. H+ + prephenate => 2-oxo-3-phenylpropanoate + H2O + CO2 (EC 4.2.1.51; PREPHENATEDEHYDRAT-RXN)
   enzyme: prephenate dehydratase, encoded by pheA (b2599); inhibited by α-oxo-1-carboxy-4-tetrahydrothiopyranpropanoate S-oxide (competitive), chorismate, 5,5'-dithio-bis-2-nitrobenzoate, L-phenylalanine (allosteric), trans-aconitate (competitive), α-oxo-1-carboxy-5,6-dihydrothiopyranpropanoate S-oxide (competitive), N-ethylmaleimide, tetranitromethane, cis-aconitate (competitive); Km prephenate 470 µM; evidence: experimental, PMID 7030214
10. 2-oxo-3-phenylpropanoate + L-glutamate <=> L-phenylalanine + 2-oxoglutarate (EC 2.6.1.1, 2.6.1.57, 2.6.1.27; RXN-10814)
   enzyme: phenylalanine aminotransferase, encoded by tyrB (b4054); cofactors: pyridoxal 5'-phosphate; inhibited by L-tyrosine, 3-methyl-2-oxobutanoate, L-leucine; Km L-phenylalanine 333 µM, 2-oxo-3-phenylpropanoate 3900 µM; evidence: experimental, PMID 236311. Note: Additional kinetic data pertaining to phenylalanine, phenylpyruvate, and oxaloacetate have been determined [PMID 236311, 15983].
   enzyme: phenylalanine transaminase, encoded by ilvE (b3770); evidence: experimental, PMID 378964
   enzyme: phenylalanine transaminase, encoded by aspC (b0928); cofactors: pyridoxal 5'-phosphate; inhibited by 2-methylaspartate (allosteric), maleate (competitive); Km L-phenylalanine 8000 µM; kcat L-phenylalanine 4.73 /s; evidence: experimental, PMID 11736651, 352693

Genes (15): aroF, aroH, aroG, aroB, aroD, aroE, aroL, aroK, aroA, aroC, pheA, tyrA, tyrB, ilvE, aspC
